Organism: Escherichia coli K-12 MG1655
Source: CoryneRegNet 7

Activated targets (1):
- uhpT (b3666), hexose-6-phosphate:phosphate antiporter: site ACCTGGAAAATTTCTTAGTT and GCCTGAGATAGCGTCCAGGC, experimental (RegulonDB)

Regulon: uhpA regulon
Regulator gene: b3669, DNA-binding transcriptional activator UhpA
